MNXR100945: Keratan sulfate I exchange

Reaction: Keratan sulfate I [side 1] = Keratan sulfate I [side 2]
Mass and charge balanced. Transport between compartments.
Compounds:
- Keratan sulfate I (MNXM1104651; biggM:ksi), C28H48N2O32S4, charge 0, SMILES CC(O)=N[C@H]1[C@H](O[C@@H]2[C@@H](O)[C@H](O)O[C@H](COS(=O)(=O)O)[C@@H]2O)O[C@H](COS(=O)(=O)O)[C@@H](O[C@@H]2O[C@H](COS(=O)(=O)O)[C@H](O)[C@H](O[C@@H]3O[C@H](COS(=O)(=O)O)C[C@H](O)[C@H]3N=C(C)O)[C@H]2O)[C@@H]1O

The same reaction in each source database:
- BiGG EX_ksi_e (Keratan sulfate I exchange): Keratan sulfate I [model boundary] = Keratan sulfate I [extracellular]
- BiGG KSIt (Keratan sulfate I transport, golgi to extracellular): Keratan sulfate I [extracellular] = Keratan sulfate I [Golgi]
- BiGG KSItly (Keratan sulfate I transport, extracellular to lysosome): Keratan sulfate I [lysosome] = Keratan sulfate I [extracellular]
- VMH KSIt: keratan sulfate I [Golgi] => keratan sulfate I [extracellular]
- VMH KSItly: keratan sulfate I [extracellular] => keratan sulfate I [lysosome]
